3-dehydroquinate dehydratase (gene AROQ, UniProt A7I2M4, HMDBP12957); also called 3-dehydroquinase, Type II DHQase

Organism: Campylobacter hominis ATCC BAA-381
EC: 4.2.1.10
Specific function: Catalyzes a trans-dehydration via an enolate intermediate.
Domains: DHquinase_II (PF01220)

Associated metabolites
D-Erythrose

Pathways
Biosynthesis of amino acids (map01230); Biosynthesis of secondary metabolites (map01110); chorismate biosynthesis; Phenylalanine, tyrosine and tryptophan biosynthesis (map00400)

Gene Ontology
Biological process: cellular amino acid biosynthetic process; aromatic amino acid family biosynthetic process; chorismate biosynthetic process
Molecular function: 3-dehydroquinate dehydratase activity